sult2st1 (ZFIN:ZDB-GENE-030219-114)
Organism: Danio rerio
Type: Gene Ontology causal activity model

Annotated activities:
- sult2st1 has sulfotransferase activity [direct assay: PMID 17045951]
- sult2st1 has sulfurtransferase activity [direct assay: PMID 12885295]